# RGS13
Type: protein
Organism: Homo sapiens
Identifier: O14921
Protein name: Regulator of G protein signaling 13

Curated causal relations that act on it:
- PRKACA (cAMP-dependent protein kinase catalytic subunit alpha) stabilizes RGS13 by phosphorylation at Thr41 (SFENLMAtKYGPVVY).
  Evidence (PMID 20974683): Phosphorylation of RGS13 by the cyclic AMP-dependent protein kinase inhibits RGS13 degradation.we show that PKA activation also leads to increased steady-state RGS13 expression through RGS13 phosphorylation, which inhibits RGS13 protein degradation. RGS13 phosphorylation was diminished by mutation of an N-terminal Thr residue (T41) identified as a phosphorylation site by mass spectrometry.